The ATP-binding Cassette (ABC) Superfamily (TC 3.A.1) (part 2 of 20)
============================================================

Transporter Classification Database family. Class 3: Primary Active Transporters; subclass 3.A: P-P-bond-hydrolysis-driven transporters. Superfamily: AAA-ATPase Superfamily. 1075 transport systems.

3.A.1.1.45  Maltose transporter, MusEFGKI. All five genes have been reported to be essential for uptake activity (Henrich et al. 2013). The MusI gene product is of 215 aas with 5 TMSs and comprises the founding member of a distinct family of poorly characterized protein in TC family 9.B.28.
Example: MusEFGKI of Corynebacterium glutamicum [Bacteria, Actinobacteria]
Substrates: maltose
Proteins: CGL_RS12195 (Q8NMV3) - ABC-type transporter, periplasmic component - Corynebacterium glutamicum (strain ATCC 13032 / DSM 20300 / JCM 1318 / LMG 3730 / NCIMB 10025) - 1 TMS; CGL_RS12190 (Q8NMV4) - ABC-type sugar transport system, permease component - Corynebacterium glutamicum (strain ATCC 13032 / DSM 20300 / JCM 1318 / LMG 3730 / NCIMB 10025) - 6 TMS - Membrane / Multi-pass membrane protein; CGL_RS12185 (Q8NMV5) - ABC-type transporter, permease components - Corynebacterium glutamicum (strain ATCC 13032 / DSM 20300 / JCM 1318 / LMG 3730 / NCIMB 10025) - 6 TMS; CGL_RS12205 (Q8NMV1) - ABC-type sugar transport system, ATPase component - Corynebacterium glutamicum (strain ATCC 13032 / DSM 20300 / JCM 1318 / LMG 3730 / NCIMB 10025) - 1 TMS

3.A.1.1.46  Probable glucoside uptake porter, YcjNOPV. Encoded in an operon or gene cluster with a glucosyl hydrolase and two oxidoreductases (Moussatova et al. 2008).
Example: YcjNOPV of E. coli YcjN (R) (430 aas) YcjO (M) (293 aas) YcjP (M) (280 aas) YcjV (C) (360 aas) [Bacteria, Proteobacteria]
Substrates: glucoside
Proteins: ycjN (P76042) - Probable maltose-binding protein YcjN - Escherichia coli (strain K12) - Periplasm; ycjO (P0AFR7) - Maltose transport system permease protein YcjO - Escherichia coli (strain K12) - 6 TMS - Cell inner membrane / Multi-pass membrane protein; ycjP (P77716) - Maltose transport system permease protein YcjP - Escherichia coli (strain K12) - 7 TMS - Cell inner membrane / Multi-pass membrane protein; ycjV (P77481) - Maltose import ATP-binding protein YcjV - Escherichia coli (strain K12)

3.A.1.1.47  ABC-type fucose uptake porter FucABCD. The ATPase subunit, FucD, has not been identified (Manzoor I., Shafeeq S., Afzal M. and Kuipers OP, JMMB, in press, 2015).
Example: FucABCD of Streptococcus pneumoniae FucA, (R) FucB, (M) FucC, (M) [Bacteria, Firmicutes]
Substrates: fucose
Proteins: A5LBQ6 - Probable sugar ABC transporter, sugar-binding protein - Streptococcus pneumoniae SP3-BS71; A5LBQ5 - Putative ABC-type sugar transport system, permease component - Streptococcus pneumoniae SP3-BS71 - 6 TMS - Membrane / Multi-pass membrane protein; A5LBQ4 - Sugar ABC transporter permease - Streptococcus pneumoniae SP3-BS71 - 6 TMS - Membrane / Multi-pass membrane protein

3.A.1.1.48  The lacto-N-biose I (LNB; Gal β-1,3-GlcNAc)/galacto-N-biose (GNB; Gal β-1,3-GalNAc) transporter. The solute-binding protein crystallizes only in the presence of LNB or GNB, and it was therefore named GNB/LNB-binding protein (GL-BP) (Wada et al. 2007; Suzuki et al. 2008; Asakuma et al. 2011). Isothermal titration calorimetry measurements revealed that GL-BP specifically binds LNB and GNB with K(d) values of 0.087 and 0.010 μM, respectively, and the binding process is enthalpy-driven. The crystal structures of GL-BP complexed with LNB, GNB, and lacto-N-tetraose (Galbeta1-3GlcNAcbeta1-3GaSuzuki et al. 2008; Asakuma et al. 2011). Isothermal titration calorimetry measurements revealed that GL-BP specifically binds LNB and GNB with K(d) values of 0.087 and 0.010 μM, respectively, and the binding process is enthalpy-driven. The crystal structures of GL-BP complexed with LNB, GNB, and lacto-N-tetraose (Galbeta1-3GlcNAcbeta1-3Galbeta1-4Glc) were determined. The MalF and MalG membrahe proteins arAsakuma et al. 2011). Isothermal titration calorimetry measurements revealed that GL-BP specifically binds LNB and GNB with K(d) values of 0.087 and 0.010 μM, respectively, and the binding process is enthalpy-driven. The crystal structures of GL-BP complexed with LNB, GNB, and lacto-N-tetraose (Galbeta1-3GlcNAcbeta1-3Galbeta1-4Glc) were determined. The MalF and MalG membrahe proteins are encoded adjacent to the gene for GL-BP, but the ATPase was not identified.
Example: The LNB/GNB uptake transporter of Bifidobacterium longum MalE homologue MalF homologue MalG homologue MalK homologue, not identified. [Bacteria, Actinobacteria]
Substrates: beta-D-Galp-(1->3)-D-GlcpNAc
Proteins: D6ZW64 - Extracellular solute-binding protein, family 1 - Bifidobacterium longum subsp. longum (strain JDM301) - 1 TMS; D6ZW63 - MalF-type ABC sugar transport systems permease component - Bifidobacterium longum subsp. longum (strain JDM301) - 6 TMS - Membrane / Multi-pass membrane protein; D6ZW62 - Permease of ABC transporter for sugars - Bifidobacterium longum subsp. longum (strain JDM301) - 6 TMS - Membrane / Multi-pass membrane protein

3.A.1.1.49  The polyol (mannitol, glucitol (sorbitol), arabitol (arabinitol; lyxitol)) uptake porter, MtlEFGK (Brünker et al. 1998).
Example: MtlEFGK of Pseudomonas fluorescens MtlE, R, 436 aas MtlF, M, 296 aas MtlG, M, 276 aas MtlK, C, 367 aas
Substrates: D-mannitol, glucitol, arabinitol
Proteins: O30491 - MtlE - Pseudomonas fluorescens; O30492 - MtlF - Pseudomonas fluorescens; O30493 - MtlG - Pseudomonas fluorescens; O30494 - MtlK - Pseudomonas fluorescens

3.A.1.1.50  Probable glycerophosphocholine (GPC) uptake porter (Chandravanshi et al. 2016). The system may include a receptor and three membrane proteins (of 378 aas and 6 TMSs, 299 aas and 7 TMSs, and 113 aas and 3 TMSs (?). The ATPase has not been identified.
Example: GPC uptake porter of Thermus thermophilus [Bacteria, Deinococcus-Thermus]
Substrates: choline alfoscerate
Proteins: TTH_RS01990 (Q5SLB4) - Sugar ABC transporter, periplasmic sugar-binding protein - Thermus thermophilus (strain HB8 / ATCC 27634 / DSM 579); Q5SLB5 - Sugar ABC transporter, permease protein - Thermus thermophilus (strain HB8 / ATCC 27634 / DSM 579) - 5 TMS - Cell membrane / Multi-pass membrane protein; Q5SLB6 - Sugar ABC transporter, permease protein - Thermus thermophilus (strain HB8 / ATCC 27634 / DSM 579) - 7 TMS - Cell membrane / Multi-pass membrane protein; Q5SLB7 - Sugar ABC transporter, permease protein - Thermus thermophilus (strain HB8 / ATCC 27634 / DSM 579) - 3 TMS

3.A.1.1.51  Maltose - maltoheptaose transporter, MalEFGK. MalEF is a R-M fusion protein with the MalE domain N-terminal and the MalF domain C-terminal. The protein, of 733 aas, has 8 TMSs, one N-terminal to MalE (a signal sequence for export of the MalE domain to the periplasm), an extra TMS at the N-terminus to bring the N-terminus to the periplasmic side of the inner membrane, and then the usual 6 TMSs observed for many ABC membrane proteins. MalG (M, 272 aas, 6 TMSs) and MalK (C, 374 aas) are of normal size and composition. While MalE of E. coli was able to additionally increase ATPase activity of MalFGK2 in vitro, the isolated MalE domain of B. bacteriovorus failed to stimulate the E. coli system (Licht et al. 2018). The adjacent genes are an α-amylase (Q6MNM3) and a glucokinase (Q6MNM4).
Example: MalEF/MalG/MalK of Bdellovibrio bacteriovorus MalEF, R-M, 733 aas, 8 TMSs (Q6MNM0) MalG, M, 272 aas, 6 TMSs (Q6MNM1) MalK, C, 374 aas, (Q6MNM2) [Bacteria, Proteobacteria]
Substrates: alpha,alpha-trehalose, alpha-cyclodextrin, maltoheptaose heptasaccharide, maltose, alpha-maltotriose, maltotetraose, maltopentaose pentasaccharide
Proteins: BD_RS05590 (Q6MNM0) - Maltose/maltodextrin transport permease homologue - Bdellovibrio bacteriovorus (strain ATCC 15356 / DSM 50701 / NCIB 9529 / HD100) - 7 TMS - Cell membrane / Multi-pass membrane protein; BD_RS05585 (Q6MNM1) - ABC-type Maltose/ Maltodextrin permease - Bdellovibrio bacteriovorus (strain ATCC 15356 / DSM 50701 / NCIB 9529 / HD100) - 6 TMS; BD_RS05580 (Q6MNM2) - ABC-type maltose transport, ATP binding protein - Bdellovibrio bacteriovorus (strain ATCC 15356 / DSM 50701 / NCIB 9529 / HD100)
Structures: 6FFL

3.A.1.1.52  Sugar (sucrose, maltose, glucose, fructose, esculin (coumarin β-glucoside)) uptake system possibly consisting of 5 or 6 proteins (see below) (Nieves-Morión and Flores 2017). These proteins are all implicated in sugar uptake, but they may include components of multiple transporters. The system may also regulate formation of septal nanopores (Flores et al. 2018).
Example: Sugar uptake porter of Nostoc (Anabaena) strain PCC7120 GlsR, MalE-like, All1916, 418 aas and 1 N-terminal TMS (R) (Q8YVQ8) GlsQ, MalF-like, Alr2532, 301 aas and 6 TMSs (M) (Q8YU29) GlsP, MalG-like, All0261, 276 aas and 6 TMSs (M) (Q8Z042) GlsC, MalK-like, Alr4781, 432 aas and 0 TMSs (C) (Q8YMZ3) GlsD, MalK-like, All1823, 366 aas and 0 TMSs (C) (Q8YVZ3) [Bacteria, Cyanobacteria]
Substrates: esculin, maltose, sucrose, beta-glucoside, glucose, fructose
Proteins: Q8YVQ8 - Sugar transport system, sugar-binding protein - Nostoc sp. (strain PCC 7120 / SAG 25.82 / UTEX 2576) - 1 TMS; Q8YU29 - Sugar ABC transport system, permease protein - Nostoc sp. (strain PCC 7120 / SAG 25.82 / UTEX 2576) - 6 TMS - Cell membrane / Multi-pass membrane protein; Q8Z042 - Sugar transport system permease protein - Nostoc sp. (strain PCC 7120 / SAG 25.82 / UTEX 2576) - 6 TMS - Cell membrane / Multi-pass membrane protein; Q8YMZ3 - ATP-binding protein of sugar ABC transporter - Nostoc sp. (strain PCC 7120 / SAG 25.82 / UTEX 2576); Q8YVZ3 - Sugar ABC transportor, ATP-binding protein - Nostoc sp. (strain PCC 7120 / SAG 25.82 / UTEX 2576) - 1 TMS

3.A.1.1.53  Oligosaccharide transporter RafEFGK. RafE, the binding protein, has be extensively characterized. It binds α-(1,6)-linked glucosides and galactosides of varying size, linkage, and monosaccharide composition with preference for the trisaccharides raffinose and panose. This preference is reflected in the α-(1,6)-galactoside uptake profile of the bacterium. Structures of RafE (BlG16BP) in complex with raffinose and panose revealed the basis for the ligand binding plasticity, which recognizes the non-reducing α-(1,6)-diglycosidic linkages in its ligands (Ejby et al. 2016). RafK has not be identified experimentally, but it may be NCIB protein acc# WP_022543180.1, ATP binding protein, annotated as UgpC, and this protein has been enterred into TCDB as RafK. Sugar binding substrates of RafE include: raffinose (highest affinity), panose, melibiose, stachyose, verbascose, isomaltose, isomaltotriose, isomaltotetraose, isomaltopentaose, isomaltohexaose, and isomaltoheptaose (Ejby et al. 2016).
Example: RafEFGK of Bifidobacterium animalis RafE, (R) D3R799; 439 aas and 1 N-terminal TMS RafF, (M) D3R798; 330 aas and 6 TMSs RafG, (M) D3R797; 301 aas and 6 TM RafK (C) WP_022543180.1, 377 aas and 0 TMSs. [Bacteria, Actinobacteria]
Substrates: raffinose, stachyose, verbascose, melibiose, isomaltose, panose, isomaltotriose
Proteins: D3R799 - Raffinose-binding protein - Bifidobacterium animalis subsp. lactis (strain BB-12) - 1 TMS; D3R798 - Raffinose transport system permease protein - Bifidobacterium animalis subsp. lactis (strain BB-12) - 6 TMS - Cell membrane / Multi-pass membrane protein; D3R797 - Raffinose transport system permease protein - Bifidobacterium animalis subsp. lactis (strain BB-12) - 6 TMS - Cell membrane / Multi-pass membrane protein; WP_022543180.1 - sn-glycerol-3-phosphate ABC transporter ATP-binding protein UgpC - Bifidobacterium animalis

3.A.1.1.54  Putative ABC sugar uptake porter with 4 constituents which unlike other members of this subfamily, has two large membrane proteins of 16 - 18 TMSs.
Example: ABC porter of Candidatus Heimdallarchaeota archaeon LC_3 (marine sediment metagenome) OLS24721 R, 427 aas OLS20027, M, 641 aas and 16 putative TMSs OLS20028, M, 779 aas and 18 putative TMSs OLS20029, C, 379 aa [Archaea, Candidatus Heimdallarchaeota]
Proteins: OLS24721 - OLS24721.1 Maltotriose-binding protein precursor - Candidatus Heimdallarchaeota archaeon LC_3 - 1 TMS; OLS20027 - OLS20027.1 L-arabinose transport system permease protein AraP - Candidatus Heimdallarchaeota archaeon LC_3 - 16 TMS; OLS20028 - OLS20028.1 L-arabinose transport system permease protein AraQ - Candidatus Heimdallarchaeota archaeon LC_3 - 18 TMS; OLS20029 - OLS20029.1 Trehalose/maltose import ATP-binding protein MalK - Candidatus Heimdallarchaeota archaeon LC_3

3.A.1.1.55  Four comoponent ABC uptake porter, possibly transporting mannosyl glycerate. The four components of this system and a potential mannosyl glycerate hydrolase are encoded within a single operon.
Example: Putative mannosy glycerate transporter R, 428 aas and 1 N-terminla TMS, D7BAR7 M, 281 aas and 6 TMSs, D7BAR6 M, 266 aas and 6 TMSs, D7BAR5 C, ATPase, cytoplasmic, D7BAR4 [Bacteria, Deinococcus-Thermus]
Protein: D7BAR7 - Extracellular solute-binding protein family 1 - Meiothermus silvanus (strain ATCC 700542 / DSM 9946 / VI-R2) - 1 TMS

3.A.1.1.56  Uptake transport system for L-arabinose and D-xylose, XacGHIJK (Johnsen et al. 2019). The system has a receptor, two 6 TMS membrane proteins and two ATPases. xacGHIJK is upregulated by growth in the presence of either D-xylose or L-arabinose, mediated by the transcriptional regulator, XacR, the general regulator of xac catabolic genes (Johnsen et al. 2019).
Example: XacGHIJK of Halofax volcanii [Archaea, Euryarchaeota]
Substrates: aldehydo-D-xylose, L-arabinopyranose
Proteins: xacG (D4GP35) - Xylose/arabinose-binding protein XacG - Haloferax volcanii (strain ATCC 29605 / DSM 3757 / JCM 8879 / NBRC 14742 / NCIMB 2012 / VKM B-1768 / DS2) (Halobacterium volcanii) - 1 TMS; xacH (D4GP36) - Xylose/arabinose import permease protein XacH - Haloferax volcanii (strain ATCC 29605 / DSM 3757 / JCM 8879 / NBRC 14742 / NCIMB 2012 / VKM B-1768 / DS2) (Halobacterium volcanii) - 6 TMS - Cell membrane / Multi-pass membrane protein; xacI (D4GP37) - Xylose/arabinose import permease protein XacI - Haloferax volcanii (strain ATCC 29605 / DSM 3757 / JCM 8879 / NBRC 14742 / NCIMB 2012 / VKM B-1768 / DS2) (Halobacterium volcanii) - 6 TMS; xacJ (D4GP38) - Xylose/arabinose import ATP-binding protein XacJ - Haloferax volcanii (strain ATCC 29605 / DSM 3757 / JCM 8879 / NBRC 14742 / NCIMB 2012 / VKM B-1768 / DS2) (Halobacterium volcanii); xacK (D4GP39) - Xylose/arabinose import ATP-binding protein XacK - Haloferax volcanii (strain ATCC 29605 / DSM 3757 / JCM 8879 / NBRC 14742 / NCIMB 2012 / VKM B-1768 / DS2) (Halobacterium volcanii)

3.A.1.1.57  ABC uptake porter consisting of AbnE (R), AbnF (M) and AbnJ (M). The ATPase (C) has not been identified and does not appear to be encoded within the same gene cluster. This gene cluster also encodes an extracellular arabinanase, an intracellular arabinofuranosidase, and many other enzymes of arabinose/pentose metabolism as well as a sensor kinase/response regulator and another ABC transporter, probably specific for arabinose (TC# 3.A.1.2.32).
Example: AbnEF(G?)J of Geobacillus stearothermophilus (Bacillus stearothermophilus) AbnE, R, B3EYM9 AbnF, M, B3EYN0 AbnG, C, ? AbnJ, M, B3EYN1 [Bacteria, Terrabacteria group]
Substrates: oligosaccharide
Proteins: B3EYM9 - Arabino-oligosaccharids-binding protein - Geobacillus stearothermophilus - 1 TMS; B3EYN0 - Sugar abc transporter, permease protein - Geobacillus stearothermophilus - 6 TMS; B3EYN1 - Sugar abc transporter, permease protein - Geobacillus stearothermophilus - 6 TMS

3.A.1.1.58  Four component putative ABC transporter specific for N-acetylglucosamine.
Example: Putative N-acetylglucosamine transporter of Rhizobium meliloti (strain 1021) (Ensifer meliloti) (Sinorhizobium meliloti) ATPase (C) of 352 aas Membrane protein (M) of 279 aas and 6 TMSs Membrane protein (M) of 313 aas and 6 TMSs Binding receptor of 419 aas and 1 N-terminal TMS [Bacteria, Proteobacteria]
Substrates: N-acetyl-beta-D-glucosamine
Proteins: Q92T01 - Putative ATP-binding ABC transporter - Rhizobium meliloti (strain 1021) (Ensifer meliloti) - Cell inner membrane / Peripheral membrane protein; Q92SZ9 - Putative ABC transporter - Rhizobium meliloti (strain 1021) (Ensifer meliloti) - 6 TMS - Cell inner membrane / Multi-pass membrane protein; Q92SZ8 - Probable ABC transporter - Rhizobium meliloti (strain 1021) (Ensifer meliloti) - 6 TMS; Q92SZ7 - Probable ABC transporter - Rhizobium meliloti (strain 1021) (Ensifer meliloti)

3.A.1.1.59  Probable ABC transport system for the uptake of oligosaccharides (including a tetrasaccharide) of glucose, galactose and N-acetylglucosamine. The two membrane proteins are of 320 and 317 aas, both with 6 TMSs, and an extracytoplasmic binding receptor; the ATPase has not been identified.
Example: ABC transporter of Bifidobacterium longum subsp. infantis [Bacteria, Terrabacteria group]
Substrates: oligosaccharide
Proteins: B7GNP4 - Binding-protein-dependent transport systems inner membrane component - Bifidobacterium longum subsp. infantis (strain ATCC 15697 / DSM 20088 / JCM 1222 / NCTC 11817 / S12) - 6 TMS - Cell membrane / Multi-pass membrane protein; B7GNP5 - Binding-protein-dependent transport systems inner membrane component - Bifidobacterium longum subsp. infantis (strain ATCC 15697 / DSM 20088 / JCM 1222 / NCTC 11817 / S12) - 6 TMS - Cell membrane / Multi-pass membrane protein; B7GNP6 - Extracellular solute-binding protein, family 1 - Bifidobacterium longum subsp. infantis (strain ATCC 15697 / DSM 20088 / JCM 1222 / NCTC 11817 / S12) - 1 TMS

3.A.1.1.60  UspABC putative sugar uptake transporter, that probably imports peptidoglycan precursors (Karlikowska et al. 2021).
Example: UspABC of Mycolicibacterium smegmatis (Mycobacterium smegmatis) UspA, M, I7GC87, 290 aas and 6 TMSs UspB, C, I7G593, 275 aas UapC or MdxE, R, I7FQ33, 430 aas and 1 TMS [Bacteria, Terrabacteria group]
Substrates: glutamine
Proteins: I7GC87 - Sugar-transport integral membrane protein ABC transporter UspA - Mycolicibacterium smegmatis (strain ATCC 700084 / mc(2)155) - 6 TMS; I7G593 - Sugar-transport integral membrane protein ABC transporter UspB - Mycolicibacterium smegmatis (strain ATCC 700084 / mc(2)155) - 6 TMS; I7FQ33 - Periplasmic sugar-binding lipoprotein UspC - Mycolicibacterium smegmatis (strain ATCC 700084 / mc(2)155) - 1 TMS

3.A.1.1.61  ABC sugar uptake porter with four protein components, 1 C, 2 M, and 1 R. This system has been found only in pathogenic Mycobacterium species (De la Torre et al. 2021).
Example: 3.A.1.2: The Carbohydrate Uptake Transporter-2 (CUT2) Family [Bacteria, Terrabacteria group, Rv2038c - 0Rv2041c of Mycobacterium tuberculosis Rv2038c, O53482, C, 357 aas Rv2039c, O53483, M, 280 aas and 6 TMSs Rv2080c, O53484, M, 300 aas and 6 TMSs Rv2081c, O53485, R, 439 aas and 1 TMS]
Proteins: Rv2038c (O53482) - Probable sugar-transport ATP-binding protein ABC transporter - Mycobacterium tuberculosis (strain ATCC 25618 / H37Rv); Rv2039c (O53483) - Probable sugar-transport integral membrane protein ABC transporter - Mycobacterium tuberculosis (strain ATCC 25618 / H37Rv) - 6 TMS; Rv2040c (O53484) - Probable sugar-transport integral membrane protein ABC transporter - Mycobacterium tuberculosis (strain ATCC 25618 / H37Rv) - 6 TMS; Rv2041c (O53485) - Probable sugar-binding lipoprotein - Mycobacterium tuberculosis (strain ATCC 25618 / H37Rv) - 1 TMS

3.A.1.1.62  MdxEFG/MsmX maltose/cyclodextrin uptake system of the ABC-type. This system transports (takes up) maltose and malto-cyclodextrins. The binding specificity of MdxE and its role in the cyclodextrin import in Thermoanaerobacterales has been determined (Aranda-Caraballo et al. 2023).
Example: Bacteria Bacillota MdxEFG/MsmX of Thermoanaerobacterium xylanolyticum MdxE, 420 aas and 1 N-terminal TMS (F6BI02) MdxF, 306 aas and 6 TMSs (F6BI03) MdxG, 293 aas and 6 TMSs (F6BI04) MsmX, 371 aas and 0 TMSs (F6BHH9) 3.A.1.2: The Carbohydrate Uptake Transporter-2 (CUT2) Family
Substrates: cyclodextrin, maltose
Proteins: F6BI02 - Maltodextrin-binding protein - Thermoanaerobacterium xylanolyticum (strain ATCC 49914 / DSM 7097 / LX-11) - 1 TMS; F6BI03 - Maltose/maltodextrin transport system permease protein - Thermoanaerobacterium xylanolyticum (strain ATCC 49914 / DSM 7097 / LX-11) - 6 TMS; F6BI04 - ABC-type transporter, integral membrane subunit - Thermoanaerobacterium xylanolyticum (strain ATCC 49914 / DSM 7097 / LX-11) - 6 TMS; F6BHH9 - Glycerol-3-phosphate-transporting ATPase - Thermoanaerobacterium xylanolyticum (strain ATCC 49914 / DSM 7097 / LX-11)

Subfamily 3.A.1.2: The Carbohydrate Uptake Transporter-2 (CUT2) Family

3.A.1.2.1  Ribose porter (RbsC has 10 TMSs with N- and C-termini in the cytoplasm (Stewart and Hermodson, 2003))ProteobacteriaRbsABCD of E. coli RbsA (C) RbsB (R) RbsC (M)
Substrates: beta-D-ribopyranose
Proteins: rbsB (P02925) - Ribose import binding protein RbsB - Escherichia coli (strain K12); rbsA (P04983) - Ribose import ATP-binding protein RbsA - Escherichia coli (strain K12) - Cell inner membrane / Peripheral membrane protein; rbsC (P0AGI1) - Ribose import permease protein RbsC - Escherichia coli (strain K12) - 10 TMS - Cell inner membrane / Multi-pass membrane protein
Structures: 1BA2, 1DBP, 1DRJ, 1DRK, 1URP, 2DRI, 2GX6
PMIDs: 6313683, 7686882, 9278503, 16738553, 3011793, 3011794, 8899705, 9298646, 1583688, 7982928, 9641984, 9922273, 15919996, 3086314, 8762140
Pfam: PF00532, PF02653, PF00005

3.A.1.2.2  Arabinose porterProteobacteriaAraFGH of E. coli AraF (R) AraG (C) AraH (M)
Substrates: arabinose
Proteins: araF (P02924) - L-arabinose-binding periplasmic protein - Escherichia coli (strain K12) - 1 TMS - Periplasm; araG (P0AAF3) - Arabinose import ATP-binding protein AraG - Escherichia coli (strain K12) - Cell inner membrane / Peripheral membrane protein; araH (P0AE26) - L-arabinose transport system permease protein AraH - Escherichia coli (strain K12) - 10 TMS - Cell inner membrane / Multi-pass membrane protein
Structures: 1ABE, 1ABF, 1APB, 1BAP, 2WRZ, 5ABP, 6ABP, 7ABP, 8ABP, 9ABP
PMIDs: 2445996, 9097040, 9278503, 16738553, 6885805, 326784, 9298646, 7031057, 326785, 2204627, 7028715, 2656640, 16397293, 8045430, 15919996
Pfam: PF00532, PF00005, PF02653

3.A.1.2.3  Galactose/glucose (methyl galactoside) porterProteobacteriaMglABC of E. coli MglA (C) MglB (R) MglC (M)
Substrates: glucose, galactose
Proteins: mglA (P0AAG8) - Galactose/methyl galactoside import ATP-binding protein MglA - Escherichia coli (strain K12) - Cell inner membrane / Peripheral membrane protein; mglB (P0AEE5) - D-galactose/methyl-galactoside binding periplasmic protein MglB - Escherichia coli (strain K12) - 1 TMS - Periplasm; mglC (P23200) - Galactose/methyl galactoside import permease protein MglC - Escherichia coli (strain K12)
Structures: 1GLG, 2FVY, 2FW0, 2GBP, 2HPH, 2IPL, 2IPM, 2IPN, 2QW1
PMIDs: 1719366, 9278503, 16738553, 3302609, 4910389, 6807987, 6294056, 7012152, 6885805, 9298646, 6340108, 3600760, 3057628, 15919996
Pfam: PF00005, PF00532, PF02653

3.A.1.2.4  Xylose porterProteobacteriaXylFGH of E. coli XylF (R) XylG (C) XylH (M)
Substrates: xylose
Proteins: xylH (P0AGI4) - Xylose transport system permease protein XylH - Escherichia coli (strain K12) - 10 TMS - Cell inner membrane / Multi-pass membrane protein; xylF (P37387) - D-xylose-binding periplasmic protein - Escherichia coli (strain K12) - Periplasm; xylG (P37388) - Xylose import ATP-binding protein XylG - Escherichia coli (strain K12) - Cell inner membrane / Peripheral membrane protein
Structures: 3M9W, 3M9X, 3MA0
PMIDs: 8041620, 9278503, 16738553, 8581399, 9298646, 9673030, 15919996
Pfam: PF00532, PF00005, PF02653

3.A.1.2.5  Multiple sugar (arabinose, xylose, galactose, glucose, fucose) putative porterProteobacteriaChvE, GguAB of Agrobacterium tumefaciens ChvE (R) GguA (C) GguB (M)
Substrates: fucose, xylose, arabinose, glucose, galactose
Proteins: O05176 - GguA aka ATU2347 aka AGR_C_4264 - Agrobacterium radiobacter - Periplasm; O05177 - GguB aka ATU2346 aka AGR_C_4262 - Agrobacterium radiobacter - 12 TMS - Periplasm; chvE (P25548) - Multiple sugar-binding periplasmic receptor ChvE - Agrobacterium fabrum (strain C58 / ATCC 33970) (Agrobacterium tumefaciens (strain C58)) - 1 TMS - Periplasm
Structures: 3URM, 3UUG
PMIDs: 8253785, 2156804, 11743193, 11743194, 9079938
Pfam: PF00532, PF00005, PF02653

3.A.1.2.6  D-allose porterProteobacteriaAlsABC of E. coli AlsB (R) AlsA (C) AlsC (M)
Substrates: allose
Proteins: alsC (P32720) - D-allose transport system permease protein AlsC - Escherichia coli (strain K12) - 10 TMS - Cell inner membrane / Multi-pass membrane protein; alsA (P32721) - D-allose import ATP-binding protein AlsA - Escherichia coli (strain K12) - Cell inner membrane / Peripheral membrane protein; alsB (P39265) - D-allose-binding periplasmic protein - Escherichia coli (strain K12) - 1 TMS - Periplasm
Structures: 1GUB, 1GUD, 1RPJ
PMIDs: 7610040, 9278503, 16738553, 8576032, 9401019, 10064713, 8265357, 15919996
Pfam: PF00532, PF00005, PF02653

3.A.1.2.7  Fructose/mannose/ribose porterProteobacteriaFrcABC of Sinorhizobium meliloti FrcA (C) FrcB (R) FrcC (M)
Substrates: beta-D-ribopyranose, mannose, fructose
Proteins: frcA (Q9F9B0) - Fructose import ATP-binding protein FrcA - Rhizobium meliloti (Ensifer meliloti) (Sinorhizobium meliloti) - Cell membrane / Multi-pass membrane protein; frcC (Q9F9B1) - Fructose import permease protein FrcC - Rhizobium meliloti (Ensifer meliloti) (Sinorhizobium meliloti) - 10 TMS - Cell membrane / Multi-pass membrane protein; frcB (Q9F9B2) - Fructose import binding protein FrcB - Rhizobium meliloti (Ensifer meliloti) (Sinorhizobium meliloti)
PMIDs: 11466273, 11481430
Pfam: PF00005, PF00532, PF02653

3.A.1.2.8  AI2 autoinducer porter (Taga et al., 2001, 2003)ProteobacteriaLsrACDB of E. coli LsrB (R) AAC74589 LsrA (C) AAC74586 LsrC (M) AAC74587 LsrD (M) AAC74588
Substrates: autoinducer-2
Proteins: lsrD (P0AFS1) - Autoinducer 2 import system permease protein LsrD - Escherichia coli (strain K12) - 10 TMS - Cell inner membrane / Multi-pass membrane protein; lsrB (P76142) - Autoinducer 2-binding protein LsrB - Escherichia coli (strain K12) - 1 TMS; lsrA (P77257) - Autoinducer 2 import ATP-binding protein LsrA - Escherichia coli (strain K12) - 1 TMS - Cell inner membrane / Peripheral membrane protein; lsrC (P77672) - Autoinducer 2 import system permease protein LsrC - Escherichia coli (strain K12) - 8 TMS - Cell inner membrane / Multi-pass membrane protein
PMIDs: 9097039, 9278503, 16738553, 15601708, 15743955, 15919996
Pfam: PF00005, PF02653

3.A.1.2.9  Rhamnose porter (Richardson et al., 2004) (Transport activity is dependent on rhamnokinase (RhaK; AAQ92412) activity (Richardson and Oresnik, 2007) This could be an example of group translocation!)ProteobacteriaRhaSTP of Rhizobium leguminosarum bv. trifolii RhaS (R) AAQ92407 RhaT (C) AAQ92408 RhaP (M) AAQ92409
Substrates: alpha-L-rhamnopyranose
Proteins: Q7BSH3 - RhaP - Rhizobium leguminosarum (biovar trifolii) - 8 TMS - Apical cell membrane / Multi-pass membrane protein; Q7BSH4 - RhaT - Rhizobium leguminosarum (biovar trifolii) - Apical cell membrane / Multi-pass membrane protein; Q7BSH5 - RhaS - Rhizobium leguminosarum (biovar trifolii) - 1 TMS - Apical cell membrane / Multi-pass membrane protein
PMIDs: 15576793
Pfam: PF00532, PF00005, PF02653

3.A.1.2.10  The purine nucleoside permease (probably transports guanosine, adenosine, 2'-deoxyguanosine, inosine and xanthosine with decreasing affinity in this order) (Deka et al., 2006)SpirochaetesPnrA-E of Treponema pallidum PnrA (R) (TmpC; Tp0319) (P29724) PnrB (?51 aas; 1 TMS; Tp0320) (O83340) PnrC (C) (533 aas; duplicated; Tp0321) (NP_218761) PnrD (M) (400 aas; 10 TMSs; Tp0322) (NP_218762) PnrE (M) (316 aas; 10 TMSs; Tp0323) (NP_218763)
Substrates: adenosine, guanosine, 2'-deoxyguanosine, inosine, xanthosine
Proteins: TP_0320 (O83340) - Uncharacterized protein TP_0320 - Treponema pallidum (strain DSM 117211 / Nichols) - Cell membrane / Lipid-anchor; O83341 - Ribose/galactose ABC transporter, ATP-binding protein aka RbsA-2 - Treponema pallidum - Cell membrane / Lipid-anchor; O83342 - Ribose/galactose ABC transporter, permease protein aka RbsC-1 - Treponema pallidum - 9 TMS - Cell membrane / Lipid-anchor; O83343 - Ribose/galactose ABC transporter, permease protein aka RbsC-2 - Treponema pallidum - 9 TMS - Cell membrane / Lipid-anchor; tmpC (P29724) - Membrane lipoprotein TmpC - Treponema pallidum (strain DSM 117211 / Nichols) - 1 TMS - Cell membrane / Lipid-anchor
Structures: 2FQW, 2FQX, 2FQY
PMIDs: 1894360, 9665876
Pfam: PF02608, PF00005, PF02653

3.A.1.2.11  The erythritol permease, EryEFG (Yost et al., 2006)BacteriaEryEFG of Sinorhizobium meliloti EryE (C) (CAC48737) EryF (M) (CAC48738) EryG (R) (CAC48735)
Substrates: erythritol
Proteins: Q92WK1 - EryF aka RB0338 - Rhizobium meliloti (Sinorhizobium meliloti) - 7 TMS - Membrane / Multi-pass membrane protein; Q92WK2 - EryE aka RB0337 - Rhizobium meliloti (Sinorhizobium meliloti); Q92WK4 - EryG aka RB0335 - Rhizobium meliloti (Sinorhizobium meliloti) - 1 TMS - Membrane / Multi-pass membrane protein
PMIDs: 11481431
Pfam: PF00005, PF02653, PF00532

3.A.1.2.12  The (deoxy)ribonucleoside permease; probably takes up all deoxy- and ribonucleosides (cytidine, uridine, adenosine and toxic analogues, fluorocytidine and fluorouridine tested), but not ribose or nucleobases (Webb and Hosie, 2006)BacteriaRnsABCD of Streptococcus mutans RnsA (R) (AAN58814) RnsB (C) (AAN58813) RnsC (M) (AAN58812) RnsD (M) (AAN58811)
Substrates: deoxyribonucleoside
Proteins: I6L88_RS03840 (Q8DU36) - RnsA - Streptococcus mutans - 1 TMS; Q8DU37 - RnsB - Streptococcus mutans; Q8DU38 - RnsC - Streptococcus mutans - 8 TMS - Membrane / Multi-pass membrane protein; I6L88_RS03855 (Q8DU39) - RnsD - Streptococcus mutans - 9 TMS - Membrane / Multi-pass membrane protein
PMIDs: 12397186
Pfam: PF02608, PF00005, PF02653

3.A.1.2.13  The probable autoinducer 2 (AI2) uptake porter (Shao et al., 2007) (50-70% identical to RbsABC of E. coli; TC# 3.A.1.2.1)BacteriaRbsDABC of Aggregatibacter actinomycetemcomitans (Actinobacillus succinogens) RbsA(C) (A6VKS8) RbsB(R) (A6VKT0) RbsC(M) (A6VKS9)
Substrates: autoinducer-2
Proteins: A6VKS8 - RbsA - Actinobacillus succinogenes (strain ATCC 55618 / 130Z) - Cell junction / Multi-pass membrane protein; A6VKS9 - RbsC - Actinobacillus succinogenes (strain ATCC 55618 / 130Z) - 9 TMS - Cell junction / Multi-pass membrane protein; A6VKT0 - RbsB - Actinobacillus succinogenes (strain ATCC 55618 / 130Z) - 1 TMS - Cell junction / Multi-pass membrane protein
Structures: 4ZJP
Pfam: PF00005, PF00532, PF02653

3.A.1.2.14  Putative L-arabinose porter
Example: AraTUVW of Shewanella oneidensis AraT (R) (Q0HIQ8) AraU (C-C) (Q0HIQ7) AraV (M; 10 TMSs) (Q0HIQ6) AraW (M; 9 TMSs) (Q0HIQ5) [Proteobacteria]
Substrates: arabinose
Proteins: Q0HIQ5 - Inner-membrane translocator - shewanella sp. (strain mr-4) - 9 TMS - Cell inner membrane / Multi-pass membrane protein; Q0HIQ6 - Inner-membrane translocator - shewanella sp. (strain mr-4) - 10 TMS - Cell inner membrane / Multi-pass membrane protein; Q0HIQ7 - ABC transporter related - shewanella sp. (strain mr-4) - 1 TMS; Q0HIQ8 - Periplasmic binding protein/LacI transcriptional regulator - shewanella sp. (strain mr-4) - 1 TMS - Cell inner membrane / Multi-pass membrane protein
Pfam: PF00532, PF00005, PF02653

3.A.1.2.15  The putative xylitol uptake porter, XltABC
Example: XltABC of Shewanella pealeana XltA (C) (A8H4W7) XltB (M; 9 TMSs) (A8H4W6) XltC (R) (A8H4W5) [Proteobacteria]
Substrates: xylitol
Proteins: A8H4W5 - Periplasmic binding protein/LacI transcriptional regulator - shewanella pealeana (strain atcc 700345 / ang-sq1) - 1 TMS; A8H4W6 - Monosaccharide-transporting ATPase - shewanella pealeana (strain atcc 700345 / ang-sq1) - 9 TMS - Cell inner membrane / Multi-pass membrane protein; A8H4W7 - ABC transporter related - shewanella pealeana (strain atcc 700345 / ang-sq1) - 1 TMS
Pfam: PF00005, PF02653, PF00532

3.A.1.2.16  The erythritol uptake permease, EryEFG (Yost et al., 2006) (probably orthologous to 3.A.1.2.11)
Example: EryEFG of Rhizobium leguminosarum EryE (C) (Q1M4Q7) EryF (M) (Q1M4Q8) EryG (R) (Q1M4Q9) [Bacteria]
Substrates: erythritol
Proteins: RL_RS33930 (Q1M4Q7) - ATP binding component of erythritol ABC transporter - Rhizobium leguminosarum bv. viciae (strain 3841); RL_RS33925 (Q1M4Q8) - Erythritol permease, component of ABC transporter - Rhizobium leguminosarum bv. viciae (strain 3841) - 10 TMS; Q1M4Q9 - Periplasmic erythritol binding protein - Rhizobium leguminosarum bv. viciae (strain 3841) - 1 TMS
PMIDs: 16640791
Pfam: PF00005, PF02653, PF00532

3.A.1.2.17  General nucleoside uptake porter, NupABC/BmpA (transports all common nucleosides as well as 5-fluorocytidine, inosine, deoxyuridine and xanthosine) (Martinussen et al., 2010) (Most similar to 3.A.1.2.12). NupA is 506aas with two ABC (C) domains. NupB has 8 predicted TMSs, NupC has 9 or 10 predicted TMSs in a 4 + 1 (or2) + 4 arrangement.
Example: NupABC/BmpA of Lactococcus lactis BmpA (R) (D2BKA1) NupA (C) (A2RKA7) NupB (M) (A2RKA6) NupC (M) (A2RKA5) [Bacteria]
Substrates: nucleoside
Proteins: D2BKA1 - Basic membrane lipoprotein - Lactococcus lactis; nupA (A2RKA7) - Nucleoside import ATP-binding protein NupA - Lactococcus lactis subsp. cremoris (strain MG1363); nupB (A2RKA6) - Nucleoside ABC transporter permease protein NupB - Lactococcus lactis subsp. cremoris (strain MG1363); nupC (A2RKA5) - Nucleoside ABC transporter permease protein NupC - Lactococcus lactis subsp. cremoris (strain MG1363)
PMIDs: 18039825, 20348266, 17307855
Pfam: PF02608, PF00005, PF02653

3.A.1.2.18  Xylose porter (Nanavati et al. 2006). Regulated by xylose-responsive regulator XylR (Kazanov et al., 2012).
Example: XylFEK of Thermotoga maritima XylF (M) (TM0112) (Q9WXW7) XylE (R) (TM0114) (Q9WXW9) XylK (C) (TM0115) (Q9WXW0) [Thermotogae]
Substrates: xylose
Proteins: Q9WXW7 - ABC-type transporter, integral membrane subunit - Thermotoga maritima (strain ATCC 43589 / MSB8 / DSM 3109 / JCM 10099) - 10 TMS; Q9WXW9 - Sugar ABC transporter, periplasmic sugar-binding protein - Thermotoga maritima (strain ATCC 43589 / MSB8 / DSM 3109 / JCM 10099) - 1 TMS; rbsA1 (Q9WXX0) - Ribose import ATP-binding protein RbsA 1 - Thermotoga maritima (strain ATCC 43589 / DSM 3109 / JCM 10099 / NBRC 100826 / MSB8) - Cell inner membrane / Peripheral membrane protein
Structures: 2H3H, 2QVC, 3C6Q

3.A.1.2.19  D-ribose porter (Nanavati et al., 2006). Induced by ribose (Conners et al., 2005).
Example: RbsABC of Thermotoga maritima RbsA (C) (TM0956) (Q9X051) RbsB (R) (TM0958) (Q9X053) RbsC (M) (TM0955) (Q9X050) [Thermotogae]
Substrates: beta-D-ribopyranose
Proteins: Q9X053 - Periplasmic binding protein/LacI transcriptional regulator - Thermotoga maritima (strain ATCC 43589 / MSB8 / DSM 3109 / JCM 10099) - 1 TMS; rbsA2 (Q9X051) - Ribose import ATP-binding protein RbsA 2 - Thermotoga maritima (strain ATCC 43589 / DSM 3109 / JCM 10099 / NBRC 100826 / MSB8) - Cell inner membrane / Peripheral membrane protein; Q9X050 - ABC-type transporter, integral membrane subunit - Thermotoga maritima (strain ATCC 43589 / MSB8 / DSM 3109 / JCM 10099) - 10 TMS
Structures: 2FN8, 2FN9

3.A.1.2.20  Glucose porter. Also bind xylose (Boucher and Noll 2011). Induced by glucose (Frock et al. 2012). Directly regulated by glucose-responsive regulator GluR (Kazanov et al., 2012).
Example: GluEFK of Thermotoga maritima GluE (C) (ThemaDRAFT_1377) (G4FGN5) GluF (C) (ThemaDRAFT_1376) (G4FGN4) GluK (C) (ThemaDRAFT_1375) (G4FGN3) [Thermotogae]
Substrates: xylose, glucose
Proteins: G4FGN3 - Monosaccharide-transporting ATPase - Thermotoga maritima (strain ATCC 43589 / MSB8 / DSM 3109 / JCM 10099); G4FGN5 - LacI family transcriptional regulator - Thermotoga maritima (strain ATCC 43589 / MSB8 / DSM 3109 / JCM 10099) - 1 TMS; G4FGN4 - Putative beta-xyloside ABC transporter, permease component - Thermotoga maritima (strain ATCC 43589 / MSB8 / DSM 3109 / JCM 10099) - 9 TMS

3.A.1.2.21  The myoinositol (high affinity)/ D-ribose (low affinity) transporter IatP/IatA/IbpA. The structure of IbpA with myoinositol bound has been solved (Herrou and Crosson 2013).
Example: IatP/IatA/IbpA of Caulobacter crescentus IatP (M) (B8H230) IatA (C) (B8H229) IbpA (R) (B8H228) 3.A.1.3: The Polar Amino Acid Uptake Transporter (PAAT) Family [α-Proteobacteria]
Substrates: myo-inositol
Proteins: B8H230 - Inositol ABC transport system, permease protein IatP - Caulobacter crescentus (strain NA1000 / CB15N) - 10 TMS; B8H229 - Inositol transport ATP-binding protein IatA - Caulobacter crescentus (strain NA1000 / CB15N); B8H228 - Inositol ABC transporter, periplasmic inositol-binding protein IbpA - Caulobacter crescentus (strain NA1000 / CB15N)

3.A.1.2.22  ABC sugar transporter that plays a role in the probiotic benefits through acetate production (Fukuda et al. 2012).
Example: Sugar transporter of Bifidobacterium longum BL1694, 385 aas (R) (Q8G3R1) BL1695, 517 aas (C) (Q8G3R0) BL1696, 405 aas (M) (Q8G3Q9) [Bacteria, Actinobacteria]
Substrates: UDP-sugar
Proteins: Q8G3R1 - Probable sugar binding protein of ABC transporter for pentoses - Bifidobacterium longum (strain NCC 2705) - 1 TMS; Q8G3R0 - ATP binding protein of ABC transporter for pentoses - Bifidobacterium longum (strain NCC 2705); Q8G3Q9 - Probable ABC transport system permease protein for sugars - Bifidobacterium longum (strain NCC 2705) - 12 TMS